Drug: Bisibuthiamine (JAN)
KEGG drug D01319
Also called: Sulbutiamine (INN); Youvitan (TN)

Properties:
- Formula: C32H46N8O6S2
- Exact mass: 702.2982
- Mol weight: 702.89

Efficacy:
- Supplement (vitamin B1)

Classification:
- Anatomical Therapeutic Chemical (ATC) classification > A ALIMENTARY TRACT AND METABOLISM > A11 VITAMINS > A11D VITAMIN B1, PLAIN AND IN COMBINATION WITH VITAMIN B6 AND B12 > A11DA Vitamin B1, plain > A11DA02 Sulbutiamine
- Risk category of Japanese OTC drugs > Third-class OTC drugs > Inorganic and organic chemicals > Bisibuthiamine

Comment:
- Vitamin B1 derivative
- Same as: C12750
- ATC code: A11DA02

Cross-references:
- CAS: 3286-46-2
- PubChem: 7848382
- ChEBI: 31290
- LigandBox: D01319
- J-GLOBAL: J4.424E
